MNXR134680: reaction in the MetaNetX namespace

Reaction: (3R)-vestitone (MNXM729355) = (+)-medicarpin (MNXM7908)
Not balanced or not checked.
Compounds:
- (3R)-vestitone (MNXM729355; chebi:16786), C16H14O5, charge 0, SMILES COC1=CC(O)=C([C@@H]2COC3=CC(O)=CC=C3C2=O)C=C1
- (+)-medicarpin (MNXM7908; chebi:6714), C16H14O4, charge 0, SMILES COC1=CC=C2C(=C1)O[C@@H]1C3=C(C=C(O)C=C3)OC[C@H]21

The same reaction in each source database:
- ModelSEED rxn04420: Vestitone = (+)-Medicarpin
